Pathway figure: The tocopherol biosynthetic pathway in plants
Paper: Homogentisate Phytyltransferase Activity Is Limiting for Tocopherol Biosynthesis in Arabidopsis. Eva Collakova, et al. Plant Physiol. 2003 Feb;131(2):632-642. PMC166839, F1
Automatic matches of the figure's words to Homo sapiens gene names (unchecked): PDP1

Caption: The tocopherol biosynthetic pathway in plants. Dashed arrows represent multiple steps. Enzymes are indicated by circled numbers: 1, HGA phytyltransferase (HPT); 2, p-hydroxyphenyl pyruvate dioxygenase (HPPD); 3, HGA dioxygenase; 4, geranylgeranyl diphosphate reductase (GGDR); 5, geranylgeranyl diphosphate synthase (GGPS); 6, 1-deoxy-d-xylulose-5-phosphate synthase (DXPS); 7, 2-methyl-6-phytyl-1,4-benzoquinol methyltransferase (MPBQ); 8, tocopherol cyclase (TC); and 9, γ-tocopherol methyltransferase (γ-TMT).
